EC 1.14.11.B17: S-(L-glutamyl)-[peptidyl-carrier protein]-3-hydroxylase (3-hydroxylating, S-(threo-3-hydroxy-L-glutamyl)-[peptidyl-carrier-protein]-forming) (BRENDA)
Reaction: S-(L-glutamyl)-[peptidyl-carrier protein of nonribosomal peptide synthetase KtzH] + 2-oxoglutarate + O2 = S-(threo-3-hydroxy-L-glutamyl)-[peptidyl-carrier-protein of nonribosomal peptide synthetase KtzH] + succinate + CO2
Class: Oxidoreductases > Acting on paired donors, with incorporation or reduction of molecular oxygen > With 2-oxoglutarate as one donor, and incorporation of one atom of oxygen into each donor
Synonyms: KtzO

Protein in Kutzneria sp. 744: A8CF77 [Strieker 2009]
Natural substrates and products in Kutzneria sp. 744: S-(L-glutamyl)-[peptidyl-carrier protein of nonribosomal peptide synthetase KtzH] + 2-oxoglutarate + O2 -> S-(threo-3-hydroxy-L-glutamyl)-[peptidyl-carrier-protein of nonribosomal peptide synthetase KtzH] + succinate + CO2 (the enzyme is involved in the biosynthesis of L-threo-3-hydroxy-glutamate, prior to incorporation into kutznerides (antifungal nonribosomal hexadepsipeptides)) [Strieker 2009]
Substrates and products in Kutzneria sp. 744: able to hydroxylate glutamic acid bound to a noncognate peptidyl-carrier-protein, e.g. the ninth peptidyl-carrier-protein domain of the CDA NRPS assembly line (CDA-T9). Nonhydrolyzable coenzyme A analogs are developed and used to determine the kinetic parameters for KtzO-catalyzed hydroxylation of glutamic acid bound to the carrier protein. To determine the kinetic parameters of KtzO catalyzed hydroxylation, the problem of the labile thioester bond is circumvented by using synthetic coenzyme A analogs coupled to glutamic acid where the thioester is replaced by a hydrolytically stable amide bond [Strieker 2009]; S-(L-glutamyl)-[peptidyl-carrier protein of nonribosomal peptide synthetase KtzH] + 2-oxoglutarate + O2 -> S-(threo-3-hydroxy-L-glutamyl)-[peptidyl-carrier-protein of nonribosomal peptide synthetase KtzH] + succinate + CO2 (D-Glu, L-Glu and [peptidyl-carrier-protein]-D-glutamyl thioester are not accepted as substrates. Proposed reaction mechanism: the stand-alone adenylation domain KtzN first activates L-glutamic acid as amino acyl adenylate, which then can be transferred site-specifically to the third peptidyl-carrier-protein domain of KtzH. The specificity of this interaction is mediated by the presence of the truncated A domain (A*) as well as hydroxylase KtzO. Both A* and a hydroxylase KtzO are required for Glu-AMP transfer. Subsequently, the PCP-bound glutamic acid is hydroxylated by KtzO to afford L-threo-3-hydroxyglutamic acid) [Strieker 2009]
Metals and ions in Kutzneria sp. 744: Iron (putative non-heme iron oxygenase, exhibit the conserved HXD/E_H iron(II)-binding motif, in the assay (NH4)2FeSO4 is used as source of the ferrous iron cofactor (0.5 mM)) [Strieker 2009]
KM in Kutzneria sp. 744: nonhydrolyzable coenzyme A analogs are developed and used to determine the kinetic parameters for KtzO-catalyzed hydroxylation of glutamic acid bound to the carrier protein. To determine the kinetic parameters of KtzO catalyzed hydroxylation, the problem of the labile thioester bond is circumvented by using synthetic coenzyme A analogs coupled to glutamic acid where the thioester is replaced by a hydrolytically stable amide bond [Strieker 2009]
kcat in Kutzneria sp. 744: nonhydrolyzable coenzyme A analogs are developed and used to determine the kinetic parameters for KtzO-catalyzed hydroxylation of glutamic acid bound to the carrier protein. To determine the kinetic parameters of KtzO catalyzed hydroxylation, the problem of the labile thioester bond is circumvented by using synthetic coenzyme A analogs coupled to glutamic acid where the thioester is replaced by a hydrolytically stable amide bond [Strieker 2009]
kcat/KM in Kutzneria sp. 744: nonhydrolyzable coenzyme A analogs are developed and used to determine the kinetic parameters for KtzO-catalyzed hydroxylation of glutamic acid bound to the carrier protein. To determine the kinetic parameters of KtzO catalyzed hydroxylation, the problem of the labile thioester bond is circumvented by using synthetic coenzyme A analogs coupled to glutamic acid where the thioester is replaced by a hydrolytically stable amide bond [Strieker 2009]
Function in Kutzneria sp. 744: physiological function (the enzyme is involved in the biosynthesis of L-threo-3-hydroxy-glutamate, prior to incorporation into kutznerides (antifungal nonribosomal hexadepsipeptides)) [Strieker 2009]
Subunits in Kutzneria sp. 744: x * 40100, SDS-PAGE [Strieker 2009]
Molecular weight in Kutzneria sp. 744: 40100 Da (x * 40100, SDS-PAGE) [Strieker 2009]
pH optimum in Kutzneria sp. 744: 7 (assay at) [Strieker 2009]
Temperature optimum in Kutzneria sp. 744: 28 °C (assay at) [Strieker 2009]
Cloning in Kutzneria sp. 744: overproduced in Escherichia coli as His7-tagged fusions [Strieker 2009]
Names used in Kutzneria sp. 744: KtzO [Strieker 2009]

References:
[Strieker 2009] Strieker, M.; Nolan, E.M.; Walsh, C.T.; Marahiel, M.A. Stereospecific synthesis of threo- and erythro-beta-hydroxyglutamic acid during kutzneride biosynthesis (2009), J. Am. Chem. Soc., 131, 13523-13530.